Reactions of a pathway with the enzymes measured for them
1. 2 H+ + 2 e- + 1-Chloro-2,2-bis(4'-chlorophenyl)ethylene <-> 1-Chloro-2,2-bis(4'-chlorophenyl)ethane
2. 1,1,1-Trichloro-2,2-bis(4-chlorophenyl)ethane <-> Cl- + 1,1-Dichloro-2,2-bis(4'-chlorophenyl)ethane
3. 1,1,1-Trichloro-2,2-bis(4-chlorophenyl)ethane <-> HCl + 1,1-Dichloro-2,2-bis(4-chlorophenyl)ethylene
4. O2 + 1,1,1-Trichloro-2,2-bis(4-chlorophenyl)ethane <-> cis-2,3-Dihydrodiol 1,1,1-Trichloro-2,2-bis(4'-chlorophenyl)ethane
5. CO2 + Bis(4'-chlorophenyl)methane <-> Bis(4'-chlorophenyl)acetate
6. Bis(4'-chlorophenyl)methane <-> 4-Chlorophenyl acetate
7. 1-Chloro-2,2-bis(4'-chlorophenyl)ethane <-> HCl + Unsym-bis(4'-chlorophenyl)ethylene
8. H2O + 1-Chloro-2,2-bis(4'-chlorophenyl)ethane <-> HCl + 2,2-Bis(4'-chlorophenyl)ethanol
9. 1,1-Dichloro-2,2-bis(4'-chlorophenyl)ethane <-> HCl + 1-Chloro-2,2-bis(4'-chlorophenyl)ethylene
10. O2 + 1,1-Dichloro-2,2-bis(4-chlorophenyl)ethylene <-> 1,1-Dichloro-2-(dihydroxy-4'-chlorophenyl)-2-(4'-chlorophenyl)ethylene
11. 1,1-Dichloro-2,2-bis(4-chlorophenyl)ethylene <-> Cl- + 1-Chloro-2,2-bis(4'-chlorophenyl)ethylene
12. NAD+ + cis-2,3-Dihydrodiol 1,1,1-Trichloro-2,2-bis(4'-chlorophenyl)ethane <-> NADH + H+ + 2,3-Dihydroxy 1,1,1-Trichloro-2,2-bis(4'-chlorophenyl)ethane
13. NADP+ + cis-2,3-Dihydrodiol 1,1,1-Trichloro-2,2-bis(4'-chlorophenyl)ethane <-> H+ + NADPH + 2,3-Dihydroxy 1,1,1-Trichloro-2,2-bis(4'-chlorophenyl)ethane
14. Bis(4'-chlorophenyl)acetate <-> H2O + 2,2-Bis(4'-chlorophenyl)ethanol
15. Bis(4'-chlorophenyl)acetate <-> 4,4'-Dichlorobenzophenone
16. 2,2-Bis(4'-chlorophenyl)ethanol <-> H2O + Unsym-bis(4'-chlorophenyl)ethylene
17. O2 + 1,1-Dichloro-2-(dihydroxy-4'-chlorophenyl)-2-(4'-chlorophenyl)ethylene <-> 6-Oxo-2-hydroxy-7-(4'-chlorophenyl)-3,8,8-trichloroocta-2E,4E,7E-trienoate
18. O2 + 2,3-Dihydroxy 1,1,1-Trichloro-2,2-bis(4'-chlorophenyl)ethane <-> 6-Oxo-2-hydroxy-7-(4'-chlorophenyl)-3,8,8,8-tetrachloroocta-2E,4E-dienoate
19. H2O + 6-Oxo-2-hydroxy-7-(4'-chlorophenyl)-3,8,8-trichloroocta-2E,4E,7E-trienoate <-> 2-(4'-Chlorophenyl)-3,3-dichloropropenoate + 2-Hydroxy-3-chloropenta-2,4-dienoate
20. 6-Oxo-2-hydroxy-7-(4'-chlorophenyl)-3,8,8,8-tetrachloroocta-2E,4E-dienoate <-> 4-Chlorobenzoate
21. 2-(4'-Chlorophenyl)-3,3-dichloropropenoate <-> 4-Chlorophenyl acetate
22. 2-(4'-Chlorophenyl)-3,3-dichloropropenoate <-> 4-Chloroacetophenone
23. 4-Chlorobenzoate <-> H2O + 4-Chlorobenzaldehyde
24. 4-Chloroacetophenone <-> CO2 + 4-Chlorobenzaldehyde

Pathway: DDT degradation (SABIO-RK).